Gabapentin
organism not stated, Comparative Toxicogenomics Database, MeSH D000077206

Gabapentin binds to protein:
- CACNA2D1, CACNA2D2 (PMID 14660671)

Gabapentin results in increased activity of protein:
- KCNJ1 (PMID 18311184)

Interactions in context:
- Gabapentin binds to and results in decreased activity of CACNA2D1 protein (PMID 17881535, 20340177, 21182903)
- [Gabapentin binds to and results in increased activity of [GABBR1 protein alternative form binds to GABBR2 protein]] results in increased activity of [KCNJ3 protein binds to KCNJ6 protein] (PMID 11125035)
- KT 5720 inhibits the reaction [Gabapentin results in increased activity of KCNJ1 protein] (PMID 18311184)
- N-(2-(4-bromocinnamylamino)ethyl)-5-isoquinolinesulfonamide inhibits the reaction [Gabapentin results in increased activity of KCNJ1 protein] (PMID 18311184)
